Cross-coupling of purine and methionine biosynthetic pathways
Methionine synthase is localized to the nucleus in Pichia pastoris and Candida albicans and to the cytoplasm in Saccharomyces cerevisiae. Umakant Sahu, et al. J Biol Chem. 2017 Sep 8;292(36):14730-14746. PMC5592655, F9

Cross-coupling of purine and methionine biosynthetic pathways. Step 1, serine hydroxymethyltransferase; step 2, thymidylate synthase; step 3, dihydrofolate reductase; step 4, methylene tetrahydrofolate dehydrogenase; step 5, methylene tetrahydrofolate reductase; step 6, methionine adenosyltransferase/SAM synthetase; step 7, methyl transferases; step 8, S-adenosylhomocysteine hydrolase; step 9, cystathionine β-synthase; step 10, cystathionineγ-lyase. DHF, dihydrofolate. The transsulfuration pathway is indicated by a dotted circle.
